Protective role of the FOXO pathway in aging and AD pathogenesis
Functional analyses of major cancer-related signaling pathways in Alzheimer’s disease etiology. Jianping Guo, et al. Biochim Biophys Acta. ;1868(2):341-358. PMC5675793, F2

The protective role of the FOXO pathway in aging and AD pathogenesis. Briefly, FOXO could be phosphorylated by distinct kinase(s), acetylated or de-acetylated by SIRT and p300, respectively. Where indicated, red arrow indicates positive regulation and black line implicates negative regulation.
